MNXR111673: 3-hydroxy-5-methylhex-4-enoyl-CoA:NAD+ oxidoreductase

Reaction: NADH (MNXM10) + H(+) (MNXM1) + 5-Methyl-3-oxo-4-hexenoyl-CoA (MNXM738151) = 3-Hydroxy-5-methylhex-4-enoyl-CoA (MNXM738112) + NAD(+) (MNXM8)
Mass and charge balanced.
EC numbers: 1.1.1.35 (3-hydroxyacyl-CoA dehydrogenase)

The same reaction in each source database:
- KEGG R08094 (3-hydroxy-5-methylhex-4-enoyl-CoA:NAD+ oxidoreductase): 3-Hydroxy-5-methylhex-4-enoyl-CoA + NAD+ <=> 5-Methyl-3-oxo-4-hexenoyl-CoA + NADH + H+
- ModelSEED rxn07883 (3-hydroxy-5-methylhex-4-enoyl-CoA:NAD+ oxidoreductase; R08094): NAD + 3-Hydroxy-5-methylhex-4-enoyl-CoA = NADH + H+ + 5-Methyl-3-oxo-4-hexenoyl-CoA
